Delta24(241)-sterol reductase
EC 1.3.1.71
Class: Oxidoreductases > Acting on the CH-CH group of donors > With NAD+ or NADP+ as acceptor
Systematic name: ergosterol:NADP+ Delta24(241)-oxidoreductase
Also called: sterol Delta24(28)-methylene reductase; sterol Delta24(28)-reductase

## Reaction
ergosterol + NADP+ = ergosta-5,7,22,24(241)-tetraen-3beta-ol + NADPH + H+

## Reactions in KEGG
Ergosterol + NADP+ <=> Ergosta-5,7,22,24(28)-tetraen-3beta-ol + NADPH + H+ (R05641)

## Substrates
ergosterol; NADP+

## Products
ergosta-5,7,22,24(241)-tetraen-3beta-ol; NADPH; H+

## Pathways
Steroid biosynthesis (map00100)
Metabolic pathways (map01100)
Biosynthesis of secondary metabolites (map01110)

## Comment
Acts on a range of steroids with a 24(241)-double bond.

## Orthologs
Delta24(24(1))-sterol reductase (ERG4, K00223): budding yeast ERG4

## History
EC 1.3.1.71 created 2001, modified 2002

## References
Neal WD and Parks LW. Sterol 24(28) methylene reductase in Saccharomyces cerevisiae. J Bacteriol 129:1375-8 (1977) PMID:14922
Zweytick D et al. Biochemical characterization and subcellular localization of the sterol C-24(28) reductase, erg4p, from the yeast saccharomyces cerevisiae. FEBS Lett 470:83-7 (2000) PMID:10722850
